A KEGG ortholog group

Functional classification
KEGG Orthology (KO) > Brite Hierarchies > Protein families: signaling and cellular processes > GTP-binding proteins
GTP-binding proteins > Small (monomeric) G-proteins > Arf/Sar Family > Arl1/Arl5 [OT]

The ortholog described above: ADP-ribosylation factor-like protein 5B
KEGG ortholog K07950
Symbol: ARL5B

Genes in model organisms
Homo sapiens (human): ARL5B
Mus musculus (house mouse): Arl5b
Drosophila melanogaster (fruit fly): Arl5
Caenorhabditis elegans (nematode): arl-5
Arabidopsis thaliana (thale cress): ARFC1
Rattus norvegicus (rat): Arl5b
Danio rerio (zebrafish): arl8, arl5c
Oryza sativa japonica (Japanese rice): 4350802

References
Li Y et al. Functional genomic analysis of the ADP-ribosylation factor family of GTPases: phylogeny among diverse eukaryotes and function in C. elegans. FASEB J 18:1834-50 (2004) doi:10.1096/fj.04-2273com
